Probable trehalase (NTH2, YBR001C, UniProt P35172); also called Alpha,alpha-trehalase, Alpha,alpha-trehalose glucohydrolase

Organism: Saccharomyces cerevisiae S288C
EC: 3.2.1.28
Location: Cytoplasmic
General function: Involved in catalytic activity
Specific function: Alpha,alpha-trehalose + H(2)O = 2 D-glucose

Reactions:
Trehalose + water <=> D-Glucose

Pathways:
Starch and sucrose metabolism (PW002481); Starch and sucrose metabolism (ec00500)

Metabolites:
Trehalose; D-Glucose; water

Gene Ontology:
Component: cell part; intracellular part; cytoplasm
Function: hydrolase activity, acting on glycosyl bonds; hydrolase activity, hydrolyzing O-glycosyl compounds; trehalase activity; catalytic activity; alpha,alpha-trehalase activity; binding; ion binding; cation binding; metal ion binding; hydrolase activity; calcium ion binding
Process: metabolic process; trehalose catabolic process; oligosaccharide metabolic process; disaccharide metabolic process; primary metabolic process; trehalose metabolic process; carbohydrate metabolic process

References:
PMID 8091860, PMID 7813418, PMID 7730323, PMID 14562106, PMID 17287358, PMID 17563356, PMID 18407956